Putative beta-lactamase HcpD (gene HCPD, UniProt Q9ZMS0, HMDBP12352); also called Cysteine-rich protein D, Penicillin-binding protein 4, PBP 4

Organism: Helicobacter pylori J99
EC: 3.5.2.6
Specific function: May hydrolyze 6-aminopenicillinic acid and 7-aminocephalosporanic acid (ACA) derivatives. Binds to penicillin (By similarity).
Domains: Sel1 (PF08238)

Associated metabolites:
7-Aminocephalosporanic acid

Gene Ontology:
Biological process: response to antibiotic
Cellular component: extracellular region
Molecular function: beta-lactamase activity

References:
PMID 9923682